ovalbumin-alum
Cavia porcellus, Comparative Toxicogenomics Database, MeSH C446402

Ovalbumin-alum results in increased expression of protein:
- IFNG, IL4 (PMID 23928832)

Ovalbumin-alum results in increased secretion of protein:
- IFNG, IL4 (PMID 23088908)

Interactions in context:
- lead acetate inhibits the reaction [ovalbumin-alum results in increased secretion of IFNG protein] (PMID 23088908)
- [ovalbumin-alum co-treated with lead acetate] results in increased secretion of IFNG protein (PMID 23088908)
- lead acetate promotes the reaction [ovalbumin-alum results in increased secretion of IL4 protein] (PMID 23088908)

Effects on cell and tissue processes:
- lead acetate promotes the reaction [ovalbumin-alum results in increased basophil chemotaxis], in Lung (PMID 23088908)
- ovalbumin-alum results in increased basophil chemotaxis, in Lung (PMID 23088908, 23928832)
- ovalbumin-alum results in increased histamine secretion involved in inflammatory response, in Serum (PMID 23928832)
- lead acetate promotes the reaction [ovalbumin-alum results in increased positive regulation of eosinophil extravasation], in Lung (PMID 23088908)
- ovalbumin-alum results in increased positive regulation of eosinophil extravasation, in Lung (PMID 23088908, 23928832)
- ovalbumin-alum results in increased positive regulation of immunoglobulin production, in Serum (PMID 23928832)
- lead acetate affects the reaction [ovalbumin-alum results in increased positive regulation of lymphocyte migration], in Lung (PMID 23088908)
- ovalbumin-alum results in increased positive regulation of lymphocyte migration, in Lung (PMID 23088908, 23928832)
- ovalbumin-alum results in increased positive regulation of monocyte extravasation, in Lung (PMID 23928832)
- lead acetate promotes the reaction [ovalbumin-alum results in increased positive regulation of neutrophil extravasation], in Lung (PMID 23088908)
- ovalbumin-alum results in increased positive regulation of neutrophil extravasation, in Lung (PMID 23088908, 23928832)
- lead acetate promotes the reaction [ovalbumin-alum promotes the reaction [Ovalbumin results in increased positive regulation of smooth muscle contraction]], in Trachea, Muscle, Smooth (PMID 23088908)
- [ovalbumin-alum co-treated with lead acetate] promotes the reaction [Methacholine Chloride results in increased positive regulation of smooth muscle contraction], in Trachea, Muscle, Smooth (PMID 23088908)
- ovalbumin-alum promotes the reaction [Methacholine Chloride results in increased positive regulation of smooth muscle contraction], in Trachea (PMID 23928832)
- ovalbumin-alum promotes the reaction [Methacholine Chloride results in increased positive regulation of smooth muscle contraction], in Trachea, Muscle, Smooth (PMID 23088908)
- ovalbumin-alum promotes the reaction [Ovalbumin results in increased positive regulation of smooth muscle contraction], in Trachea (PMID 23928832)
- ovalbumin-alum promotes the reaction [Ovalbumin results in increased positive regulation of smooth muscle contraction], in Trachea, Muscle, Smooth (PMID 23088908)
